Pathway: enterobacterial common antigen biosynthesis
Organism: Pectobacterium carotovorum subsp. carotovorum (strain PC1)

Class: Bacterial outer membrane biogenesis

Member: TDP-N-acetylfucosamine:lipid II N-acetylfucosaminyltransferase, gene wecF (PC1_4002), UniProt C6DHE4, EC 2.4.1.325
  beta-D-ManNAcA-(1->4)-alpha-D-GlcNAc-di-trans,octa-cis-undecaprenyl diphosphate + dTDP-4-acetamido-4,6-dideoxy-alpha-D-galactose = alpha-D-FucNAc4-(1->4)-beta-D-ManNAcA-(1->4)-D-GlcNAc-undecaprenyl diphosphate + dTDP + H(+) [RHEA:28759]
  Location: Cell inner membrane; Peripheral membrane protein
  Function: Catalyzes the synthesis of Und-PP-GlcNAc-ManNAcA-Fuc4NAc (Lipid III), the third lipid-linked intermediate involved in ECA synthesis.
  Evidence for the pathway: by sequence model
Member: UDP-N-acetyl-D-mannosaminuronic acid transferase, gene wecG (PC1_4000), UniProt C6DHE2, EC 2.4.1.180
  UDP-N-acetyl-alpha-D-mannosaminouronate + N-acetyl-alpha-D-glucosaminyl-di-trans,octa-cis-undecaprenyl diphosphate = beta-D-ManNAcA-(1->4)-alpha-D-GlcNAc-di-trans,octa-cis-undecaprenyl diphosphate + UDP + H(+) [RHEA:28366]
  Evidence for the pathway: by sequence model
Member: Probable ECA polymerase, gene wzyE (PC1_4001), UniProt C6DHE3
  Location: Cell inner membrane; Multi-pass membrane protein
  Function: Probably involved in the polymerization of enterobacterial common antigen (ECA) trisaccharide repeat units.
  Evidence for the pathway: by sequence model
